Organism: Mus musculus
Source: CORUM 5.0

Subunits:
1. Akt1
2. Ctnnb1
3. Pik3ca
4. Pik3r1
5. Ywhaz

Complex: MCC complex (p85alpha, p110alpha, Akt,14-3-3theta, beta-catenin)